Reaction catalysed:
- a 1,2-diacyl-sn-glycero-3-phospho-(1D-myo-inositol) + H2O = a 1-acyl-sn-glycero-3-phospho-(1D-myo-inositol) + a fatty acid + H(+)
Rhea reactions: a 1,2-diacyl-sn-glycero-3-phospho-(1D-myo-inositol) + H2O = a 1-acyl-sn-glycero-3-phospho-(1D-myo-inositol) + a fatty acid + H(+) (RHEA:18001)

This is EC 3.1.1.52, phosphatidylinositol deacylase.
Other names: Phosphatidylinositol phospholipase A2
Class: Hydrolases (EC 3.-.-.-) > Acting on ester bonds (EC 3.1.-.-) > Carboxylic ester hydrolases (EC 3.1.1.-)
